Curated chemical-gene interactions, Comparative Toxicogenomics Database
Organism: Gallus gallus

Interactions in context:
- [the compound co-treated with OVAL protein] results in increased abundance of 6-Ketoprostaglandin F1 alpha (PMID 23642096)
- the compound promotes the reaction [OVAL protein results in increased abundance of Dinoprostone] (PMID 23642096)

Compound: Nanotubes, Carbon (MeSH D037742)
